L-lysine degradation VII (MetaCyc pathway)

3 reactions in ModelSEED biochemistry, ordered through shared intermediates.

1. H2O + O2 + L-Lysine => NH3 + H2O2 + 2-Oxo-6-aminocaproate
  L-lysine:oxygen 2-oxidoreductase (deaminating), rxn00310; EC 1.4.3.14
2. 2-Oxo-6-aminocaproate => H2O + H+ + delta1-Piperideine-2-carboxylate
  R04175, rxn02916
3. H2O2 + 2-Oxo-6-aminocaproate => H2O + CO2 + 5-Aminopentanoate
  RXN-8243.c, rxn24718; dG'0 -91.0 +/- 1.3 kcal/mol (Group contribution)

Classes: L-lysine Degradation; Proteinogenic Amino Acid Degradation; Amino Acid Degradation; Degradation/Utilization/Assimilation

Contained in: superpathway of L-lysine degradation